ANKRD28: pathway-derived functional interactions
Reactome functional interaction network. Organism: Homo sapiens.

ANKRD28 acts on [activation, catalysis] ACD, POT1, TERF1, TERF2, TERF2IP, TINF2.
ANKRD28 acts on [activation] DKC1, GAR1, NHP2, NOP10, RTEL1, TERT, WRAP53.
ANKRD28 acts on [catalysis] SEC24A, SEC24B, SEC24C, SEC24D.
ANKRD28 acts on and is inhibited (-) by [activation, inhibition] CDK2.
ANKRD28 is functionally linked, without direction, to [same complex] PPP6C, PPP6R1, PPP6R3.